monomethyl proline (cpd25540) in ModelSEED biochemistry

formula C6H11NO2, charge 0, mass 129.0; SMILES C[NH+]1CCC[C@H]1C(=O)[O-]; InChIKey CWLQUGTUXBXTLF-YFKPBYRVSA-N

Synonyms: (2S)-1-methylpyrrolidin-1-ium-2-carboxylate; N-methyl-L-proline; monomethyl L-proline

MetaCyc CPD-904; ChEBI 133743

Formed in:
- H+ + Stachydrine + Demethylated-methyl-acceptors <=> monomethyl proline + Methylated-methyl-acceptors (rxn20729)
- O2 + H+ + Stachydrine + NADH-P-OR-NOP <=> H2O + Formaldehyde + monomethyl proline + NAD-P-OR-NOP (rxn42406)
- NADPH + O2 + H+ + Stachydrine <=> H2O + NADP + Formaldehyde + monomethyl proline (rxn49276)
- NADH + O2 + H+ + Stachydrine <=> H2O + NAD + Formaldehyde + monomethyl proline (rxn55094)
- H+ + Stachydrine + a [Co(I) quaternary-amine-specific corrinoid protein] <=> monomethyl proline + a [methyl-Co(III) quaternary-amine-specific corrinoid protein] (rxn58094)
Consumed in:
- H+ + monomethyl proline + Demethylated-methyl-acceptors <=> L-Proline + Methylated-methyl-acceptors (rxn20731)
- H2O + O2 + monomethyl proline => H2O2 + Formaldehyde + L-Proline (rxn44039, EC 1.5.3.-)